(2E,11Z,14Z,17Z,20Z)-hexacosapentaenoyl-CoA (cpd40717) in ModelSEED biochemistry

formula C47H72N7O17P3S, charge -4; SMILES CCCCC/C=C\C/C=C\C/C=C\C/C=C\CCCCCCC/C=C/C(=O)SCCNC(=O)CCNC(=O)[C@H](O)C(C)(C)COP(=O)([O-])OP(=O)([O-])OC[C@H]1O[C@@H](n2cnc3c(N)ncnc32)[C@H](O)[C@@H]1OP(=O)([O-])[O-]; InChIKey KUHKGOMDGCAMJH-WJKIVSLESA-J

Synonyms: (2E,11Z,14Z,17Z,20Z)-hexacosapentaenoyl-coenzyme A(4-); 2trans,11cis,14cis,17cis,20cis-hexacosapentaenoyl-CoA(4-); 3'-phosphonatoadenosine 5'-{3-[(3R)-4-({3-[(2-{[(2E,11Z,14Z,17Z,20Z)-hexacosa-2,11,14,17,20-pentaenoyl]sulfanyl}ethyl)amino]-3-oxopropyl}amino)-3-hydroxy-2,2-dimethyl-4-oxobutyl] diphosphate}

ChEBI 76421

Formed in:
- (3R)-hydroxy-(11Z,14Z,17Z,20Z)-hexacosatetraenoyl-CoA <=> H2O + (2E,11Z,14Z,17Z,20Z)-hexacosapentaenoyl-CoA (rxn50966)
Consumed in:
- NADPH + H+ + (2E,11Z,14Z,17Z,20Z)-hexacosapentaenoyl-CoA => NADP + (11Z,14Z,17Z,20Z)-hexacosatetraenoyl-CoA (rxn50967)